KMT2A
Type: protein
Organism: Homo sapiens
Identifier: Q03164
Protein name: Histone-lysine N-methyltransferase 2A

Curated causal relations that act on it:
1. MEN1 (Menin) up-regulates the activity of KMT2A by binding.
  Evidence (PMID 15640349; Homo sapiens, HeLa cell): However, menin dramatically increases the amount of MLL bound at the p27Kip1 and p18Ink4c loci, suggesting that it either directly or indirectly promotes MLL recruitment to these targets. Once recruited, MLL could enhance transcription by a number of mechanisms.Overall, the data suggest that transcriptional regulation by menin involves increasing MLL protein association with target loci.
2. PAX7 (Paired box protein Pax-7) up-regulates KMT2A by binding; target in MLL1 complex.
  Evidence (PMID 22863532; Homo sapiens): Carm1 specifically methylates multiple arginines in the n-terminus of pax7. Methylated pax7 directly binds the c-terminal cleavage forms of the trithorax proteins mll1/2 resulting in the recruitment of the ash2l:mll1/2:wdr5:rbbp5 histone h3k4 methyltransferase complex to regulatory enhancers and the proximal promoter of myf5.
3. ATR (Serine/threonine-protein kinase ATR) up-regulates KMT2A by phosphorylation at Ser516 (VHPPLPIsQSPENES).
  Evidence (PMID 4709074; Homo sapiens): Mll is phosphorylated at serine 516 by atr in response to genotoxic stress in the s phase, which disrupts its interaction with, and hence its degradation by, the scf(skp2) e3 ligase, leading to its accumulation.